Pathway figure: Polyploid cells rewire DNA damage response networks to overcome replication stress-induced barriers for tumour progression
Paper: Polyploid cells rewire DNA damage response networks to overcome replication stress-induced barriers for tumour progression. Li Zheng, et al. Nat Commun. 2012;3:815-815. PMC3517178, Figure 2
Text mining of the figure suggests these Homo sapiens genes: SMPD1, TOLLIP, CFLAR, IL1B, RORA, MMP2, PCNA, POLG, CENPF, TNFSF11, CXCR4

Caption: Microarray gene expression profiling analysis of primary WT/FFAA diploid control cells (O), or tumor cells with limited expansion (B) or unlimited expansion (A). Microarray hybridization data analyzed with Ingenuity Pathway analysis identified significantly relevant disorders and up-regulated or down-regulated gene networks or pathways, compared to the diploid control. Red circles, up-regulated genes; green circles, down-regulated genes; solid lines, physical interaction; arrows with dashed lines, induction of gene expression; arrows with solid lines, activation. The degree of the change in expression is qualitatively reflected by the darkness of the color. DSBR: DSB repair.
